Hsd17b13, hydroxysteroid (17-beta) dehydrogenase 13 (Macaca mulatta)
============================================================

Lipid-related gene in the LIPID MAPS Proteome Database (LMP013251). Gene ID 305150. UniProt Q5M875.

Alternate names: 17-beta-hydroxysteroid dehydrogenase 13; 17-beta-HSD 13; short-chain dehydrogenase/reductase 9; 17-beta hydroxysteroid dehydrogenase 13;
Map Location: 14p22
EC Number: 1.1.-.-